A mathematical model (Homo sapiens)

Compartments: compartment (size 1) GO:0005623

Species
- x1: initial 0
- x2: initial 0
- ppERK(nucleus): symbol ppERKn; initial 0; KEGG C00562; UniProt P28482 MAPK1; UniProt P27361 MAPK3; Reactome REACT_13301.1
- DUSP: initial 0; KEGG K04459; Reactome REACT_12976.1; InterPro IPR014393; UniProt Q13202 DUSP8; UniProt Q9Y6W6 DUSP10; UniProt Q16690 DUSP5; UniProt Q13115 DUSP4; UniProt Q05923 DUSP2
- pRSKn: initial 0; Reactome REACT_13229.1
- cFOS preRNA: symbol cFOSp; initial 0; KEGG hsa:2353; Reactome REACT_21788.1
- cFOS: initial 0; KEGG hsa:2353; Reactome REACT_21788.1; UniProt P01100 FOS
- pc-FOS: symbol pcFOS; initial 0; UniProt P01100 FOS; Reactome REACT_21988.1
- cFOSmRNA: symbol cFOSm; initial 0; KEGG hsa:2353; Reactome REACT_21788.1; UniProt P01100 FOS
- ppERK(cytosol): symbol ppERKc; fixed; KEGG C00562; Reactome REACT_2640; Reactome REACT_3037

Reactions
1. 1 PhIM 1: (nothing) => x1
   rate = compartment * ((-x1) / tau1 + K1 * L / tau1)
   GO:0000187
2. 1 PhIM 2: (nothing) => x2
   rate = compartment * ((-x2) / tau2 + K2 * L / tau2)
   GO:0043407
3. 2a ppERKn: (nothing) => ppERK(nucleus)
   modifiers: ppERK(cytosol), DUSP
   rate = compartment * (k1 * ppERKc - k2 * ppERKn - k3 * DUSP * ppERKn)
   with k1 = 15, k2 = 50, k3 = 14
   Reactome REACT_12439, Reactome REACT_487, Reactome REACT_1866, GO:0017017, GO:0000189
4. 2b DUSP: (nothing) => DUSP
   modifier: ppERK(nucleus) (raises the rate)
   rate = compartment * k * ppERKn
   with k = 1
   GO:0004707
5. 3 pRSKn: (nothing) => pRSKn
   modifier: ppERK(nucleus)
   rate = compartment * (k4 * ppERKn - k5 * pRSKn)
   with k4 = 0.1, k5 = 0.15
   Reactome REACT_20510.1, Reactome REACT_20562
6. 4 cFOSp: (nothing) => cFOS preRNA
   modifiers: ppERK(nucleus) (raises the rate), pRSKn (raises the rate)
   rate = compartment * ((ppERKn * pRSKn)^n / (k6^n + (ppERKn * pRSKn)^n) - k7 * cFOSp)
   with k6 = 0.13, n = 1.1
   GO:0009299
7. 5 cFOSm: (nothing) => cFOSmRNA
   modifier: cFOS preRNA (raises the rate)
   rate = compartment * (k7 * cFOSp - k8 * cFOSm)
   with k8 = 0.08
   GO:0006397
8. 6 cFOS: (nothing) => cFOS
   modifiers: cFOSmRNA, ppERK(cytosol), pc-FOS
   rate = compartment * (k9 * cFOSm - k10 * cFOS - k11 * cFOS * ppERKc + k13 * pcFOS)
   with k10 = 0.3, k9 = 0.3
   GO:0006412
9. 7 pcFOS: (nothing) => pc-FOS
   modifiers: cFOS, ppERK(cytosol)
   rate = compartment * (k11 * cFOS * ppERKc - k12 * pcFOS - k13 * pcFOS)
   with k12 = 0.001
   Reactome REACT_21251, EC 2.7.11.24

Rules and equations
- ppERKc = x1 - x2

Parameters
k7 = 0.5; k11 = 0.11; k13 = 0.06; L = 1; K1 = 1.09; tau1 = 3.07; K2 (K) = 2.89; tau2 (tau) = 472

This is Nakakuki2010_CellFateDecision_Core (BioModels BIOMD0000000251).

Organism: Homo sapiens
Publication: PMID 20493519
Annotated as: GO:0035559, GO:0038029, Reactome REACT_9417, KEGG hsa04010, Reactome REACT_634

This model describes the activation of immediate early genes such as cFos after EGF or heregulin (HRG) stimulation of the MAPK pathway. Phosphorylated cFos is a key transcription factor triggering downstream cascades of cell fate determination. The model can explain how the switch-like response of p-cFos emerges from the spatiotemporal dynamics. The model comprises lumped reaction kinetics of the signal transduction pathway, the transcriptional and the posttranslational feedback and feedforward loops. The parameter set implemented here corresponds to that used for generating Figs. 4 B,C,D (red curves for 10nM HRG) of the below article in Cell (2010). Moreover, we found that the same model described well the dynamics in different cell types (MCF-7 and PC-12), of different ligands (EGF and HRG) and at different doses (0.1nM, 1nM, 10nM) for a unique set of parameter values (as implemented here and reported in Table SD4_1 of the article) except for four parameters characterising the input, cytoplasmic ppERK. These four parameters K1, K2, tau1 and tau2 are used in the two equations involving species x1 and x2. These two equations define a phenomenological input module to describe the ligand-, dose- and cell type-dependent dynamics of ppERKc which are not modelled in mechanistic detail here. The four parameter values can be adjusted to model a specific ligand, dose and cell type. 8 parameter sets for different experiments are given in Table SD4_2 of the article. This SBML file, however, carries just one such parameter set. We have chosen that of MCF-7 cells stimulated by 10nM of HRG. To reproduce all simulations from the article, please replace the parameter values for K1, K2, tau1, tau2 as needed.
Ligand-specific c-Fos expression emerges from the spatiotemporal control of ErbB network dynamics.
Takashi Nakakuki(1), Marc R. Birtwistle(2,3,4), Yuko Saeki(1,5), Noriko Yumoto(1,5), Kaori Ide(1), Takeshi Nagashima(1,5), Lutz Brusch(6), Babatunde A. Ogunnaike(3), Mariko Hatakeyama(1,5), and Boris N. Kholodenko(2,4); Cell In Press, online 20 May 2010, doi:10.1016/j.cell.2010.03.054
(1) RIKEN Advanced Science Institute, Computational Systems Biology Research Group, Advanced Computational Sciences Department, 1-7-22 Tsurumi-ku, Yokohama, Kanagawa, 230-0045, Japan
(2) Systems Biology Ireland, University College Dublin, Belfield, Dublin 4, Ireland
(3) University of Delaware, Department of Chemical Engineering, 150 Academy St., Newark, DE 19716, USA
(4) Thomas Jefferson University, Department of Pathology, Anatomy, and Cell Biology, 1020 Locust Street, Philadelphia, PA 19107, USA
(5) RIKEN Research Center for Allergy and Immunology, Laboratory for Cellular Systems Modeling, 1-7-22 Tsurumi-ku, Yokohama, 230-0045, Japan
(6) Dresden University of Technology, Center for Information Services and High Performance Computing, 01062 Dresden, Germany